Dephosphorylation: reactions of human microbiome metabolites

Source: MiMeDB, the Microbial Metabolites Database

Reactions (main precursor => main product):
Fructose 6-phosphate => Fructose 1,6-bisphosphate; enzyme: Fructose-1,6-bisphosphatase class 1; found in 1 microbe, among them Escherichia coli; source PathBank
DL-O-Phosphoserine => L-Serine; enzyme: Phosphoserine phosphatase; found in 1 microbe, among them Escherichia coli; source PathBank
Fructose 1,6-bisphosphate => beta-D-Fructofuranose 6-phosphate; enzyme: Fructose-1,6-bisphosphatase class 1; found in 1 microbe, among them Escherichia coli; source PathBank
3-Deoxy-D-manno-octulosonate 8-phosphate => 3-Deoxy-D-manno-octulosonate; enzyme: 3-deoxy-D-manno-octulosonate 8-phosphate phosphatase KdsC; found in 1 microbe, among them Escherichia coli; source PathBank
Pyridoxal 5'-phosphate => 4-amino-2-methyl-5-diphosphomethylpyrimidine; enzyme: HMP-PP phosphatase; found in 1 microbe, among them Escherichia coli; source PathBank
7,8-dihydroneopterin 3'-triphosphate => Dihydroneopterin monophosphate; enzyme: Dihydroneopterin triphosphate diphosphatase; found in 1 microbe, among them Escherichia coli; source PathBank
PGP(16:0/16:0) => PG(16:0/16:0); enzyme: Phosphatidylglycerophosphatase B; found in 1 microbe, among them Escherichia coli; source PathBank
PGP(16:0/16:1(9Z)) => PG(16:1(9Z)/16:0); enzyme: Phosphatidylglycerophosphatase B; found in 1 microbe, among them Escherichia coli; source PathBank
PGP(16:1(9Z)/16:0) => PG(16:0/16:1(9Z)); enzyme: Phosphatidylglycerophosphatase B; found in 1 microbe, among them Escherichia coli; source PathBank
PGP(16:1(9Z)/16:1(9Z)) => PG(16:1(9Z)/16:1(9Z)); enzyme: Phosphatidylglycerophosphatase B; found in 1 microbe, among them Escherichia coli; source PathBank
PGP(18:0/18:0) => PG(18:0/18:0); enzyme: Phosphatidylglycerophosphatase B; found in 1 microbe, among them Escherichia coli; source PathBank
PGP(18:2(9Z,12Z)/18:2(9Z,12Z)) => PG(18:2(9Z,12Z)/18:2(9Z,12Z)); enzyme: Phosphatidylglycerophosphatase B; found in 1 microbe, among them Escherichia coli; source PathBank
PGP(18:1(9Z)/18:1(9Z)) => PG(18:1(9Z)/18:1(9Z)); enzyme: Phosphatidylglycerophosphatase B; found in 1 microbe, among them Escherichia coli; source PathBank
PGP(14:0/14:0) => PG(14:0/14:0); enzyme: Phosphatidylglycerophosphatase B; found in 1 microbe, among them Escherichia coli; source PathBank
PGP(16:0/14:0) => PG(14:0/16:0); enzyme: Phosphatidylglycerophosphatase B; found in 1 microbe, among them Escherichia coli; source PathBank
PGP(16:0/18:1(9Z)) => PG(18:1(9Z)/16:0); enzyme: Phosphatidylglycerophosphatase B; found in 1 microbe, among them Escherichia coli; source PathBank
PGP(18:1(9Z)/16:0) => PG(16:0/18:1(9Z)); enzyme: Phosphatidylglycerophosphatase B; found in 1 microbe, among them Escherichia coli; source PathBank
PGP(16:1(9Z)/18:1(9Z)) => PG(18:1(9Z))/16:1(9Z)); enzyme: Phosphatidylglycerophosphatase B; found in 1 microbe, among them Escherichia coli; source PathBank
Adenosylcobalamin 5'-phosphate => coenzyme B12; enzyme: Adenosylcobalamin/alpha-ribazole phosphatase; found in 1 microbe, among them Escherichia coli; source PathBank
PGP(18:1(9Z)/19:0cycw7) => PG(18:1(9Z)/19:0cycv8c); enzyme: Phosphatidylglycerophosphatase B; found in 1 microbe, among them Escherichia coli; source PathBank
PGP(19:0cycw7/15:0cycw5) => PG(19:0cycv8c/15:0cyclo); enzyme: Phosphatidylglycerophosphatase B; found in 1 microbe, among them Escherichia coli; source PathBank
PGP(19:0cycw7/16:0) => PG(16:0/19:0cycw7); enzyme: Phosphatidylglycerophosphatase B; found in 1 microbe, among them Escherichia coli; source PathBank
PGP(19:0cycw7/16:1(9Z)) => PG(19:0cycv8c/16:1(9Z)); enzyme: Phosphatidylglycerophosphatase B; found in 1 microbe, among them Escherichia coli; source PathBank
PGP(14:0/17:0cycw7c) => PG(14:0/17:0cycw7c); enzyme: Phosphatidylglycerophosphatase B; found in 1 microbe, among them Escherichia coli; source PathBank
PGP(19:0cycw7/18:1(9Z)) => PG(19:0cycv8c/18:1(9Z)); enzyme: Phosphatidylglycerophosphatase B; found in 1 microbe, among them Escherichia coli; source PathBank
PGP(14:0/16:0) => PG(16:0/14:0); enzyme: Phosphatidylglycerophosphatase B; found in 1 microbe, among them Escherichia coli; source PathBank
PGP(19:0cycw7/14:0) => PG(19:0cycv8c/14:0); enzyme: Phosphatidylglycerophosphatase B; found in 1 microbe, among them Escherichia coli; source PathBank
PGP(16:1(9Z)/17:0cycw7c) => PG(16:1(9Z)/17:0cycw7c); enzyme: Phosphatidylglycerophosphatase B; found in 1 microbe, among them Escherichia coli; source PathBank
5-Amino-6-(5'-phosphoribitylamino)uracil => 5-Amino-6-ribitylamino uracil; enzyme: 5-amino-6-(5-phospho-D-ribitylamino)uracil phosphatase YigB; found in 1 microbe, among them Escherichia coli; source PathBank
2-(alpha-D-Mannosyl)-3-phosphoglycerate => 2(alpha-D-Mannosyl)-D-glycerate; enzyme: Mannosyl-3-phosphoglycerate phosphatase; found in 1 microbe, among them Escherichia coli; source PathBank
Xanthosine 5-triphosphate => XDP; enzyme: Inosine/xanthosine triphosphatase; found in 1 microbe, among them Escherichia coli; source PathBank
alpha-D-Ribose 1-methylphosphonate 5-triphosphate => alpha-D-Ribose 1-methylphosphonate 5-phosphate; enzyme: Alpha-D-ribose 1-methylphosphonate 5-triphosphate diphosphatase; found in 1 microbe, among them Escherichia coli; source PathBank
NADP => NAD; enzyme: Alkaline phosphatase; found in 1 microbe, among them Escherichia coli; source PathBank
alpha,alpha-Trehalose 6-phosphate => Trehalose; enzyme: Trehalose-6-phosphate phosphatase; found in 1 microbe, among them Escherichia coli; source PathBank
Adenosine monophosphate => Adenosine; enzyme: Alkaline phosphatase; found in 1 microbe, among them Escherichia coli; source PathBank
D-Glycero-D-manno-heptose 1,7-bisphosphate => D-Glycero-D-manno-heptose 1-phosphate; enzyme: D-glycero-beta-D-manno-heptose-1,7-bisphosphate 7-phosphatase; found in 1 microbe, among them Escherichia coli; source PathBank
5-(methylsulfanyl)-2,3-dioxopentyl phosphate => 1,2-Dihydroxy-3-keto-5-methylthiopentene; enzyme: Enolase-phosphatase E1; found in 1 microbe
2,3-Diphosphoglyceric acid => 3-Phosphoglyceric acid; enzyme: Broad-specificity phosphatase YOR283W; found in 1 microbe; source PathBank
D-Fructose 2,6-bisphosphate => beta-D-Fructofuranose 6-phosphate; enzyme: Fructose-2,6-bisphosphatase; found in 1 microbe; source PathBank
DL-O-Phosphoserine => L-Serine; enzyme: Phosphoserine phosphatase; found in 1 microbe; source PathBank
L-histidinol phosphate => L-Histidinol; enzyme: Histidinol-phosphatase; found in 1 microbe; source PathBank
Glucose 6-phosphate => Uridine 5'-diphosphate; enzyme: Trehalose-phosphatase; found in 1 microbe; source PathBank
Trehalose 6-phosphate => Trehalose; enzyme: Trehalose-phosphatase; found in 1 microbe; source PathBank
Thiamine monophosphate => Thiamine; enzyme: Repressible acid phosphatase; found in 1 microbe; source PathBank
1D-Myo-Inositol 1,3,4,5-tetrakisphosphate => Inositol 1,3,4-trisphosphate; enzyme: Phosphatidylinositol 4,5-bisphosphate 5-phosphatase INP51; found in 1 microbe, among them Saccharomyces cerevisiae; source PathBank
Inositol 1,4,5-trisphosphate => 1D-myo-inositol 1,4-bisphosphate; enzyme: Phosphatidylinositol 4,5-bisphosphate 5-phosphatase INP51; found in 1 microbe, among them Saccharomyces cerevisiae; source PathBank
Myo-inositol 1-phosphate => myo-Inositol; enzyme: Inositol monophosphatase 1; found in 1 microbe; source PathBank
1D-myo-inositol 3-phosphate => myo-Inositol; enzyme: Inositol monophosphatase 1; found in 1 microbe; source PathBank
1D-Myo-Inositol 1,3,4,5-tetrakisphosphate => 1D-myo-inositol 1,4-bisphosphate; enzyme: Phosphatidylinositol 4,5-bisphosphate 5-phosphatase INP51; found in 1 microbe, among them Saccharomyces cerevisiae; source PathBank
D-Myo-inositol 4-phosphate => myo-Inositol; enzyme: Inositol monophosphatase 1; found in 1 microbe, among them Saccharomyces cerevisiae; source PathBank
Sedoheptulose 1,7-bisphosphate => D-Sedoheptulose 7-phosphate; enzyme: Sedoheptulose 1,7-bisphosphatase; found in 1 microbe; source PathBank
PGP(10:0/10:0) => PG(10:0/10:0); enzyme: Phosphatidylglycerophosphatase GEP4, mitochondrial; found in 1 microbe; source PathBank
PGP(14:0/18:1(9Z)) => PG(18:1(9Z)/14:0); enzyme: Phosphatidylglycerophosphatase B; found in 1 microbe; source PathBank
PGP(16:1(9Z)/14:0) => PG(14:0/16:1(9Z)); enzyme: Phosphatidylglycerophosphatase B; found in 1 microbe, among them Escherichia coli; source PathBank
PGP(18:1(9Z)/14:0) => PG(14:0/18:1(9Z)); enzyme: Phosphatidylglycerophosphatase B; found in 1 microbe, among them Escherichia coli; source PathBank
PGP(14:0/16:1(9Z)) => PG(16:1(9Z)/14:0); enzyme: Phosphatidylglycerophosphatase B; found in 1 microbe, among them Escherichia coli; source PathBank
PGP(12:0/12:0) => PG(12:0/12:0); enzyme: Phosphatidylglycerophosphatase B; found in 1 microbe, among them Escherichia coli; source PathBank
PGP(10:0/10:0) => PG(10:0/10:0); enzyme: Phosphatidylglycerophosphatase B; found in 1 microbe, among them Escherichia coli; source PathBank
PGP(19:0/19:0) => PG(19:0/19:0); enzyme: Phosphatidylglycerophosphatase B; found in 1 microbe, among them Escherichia coli; source PathBank
PGP(16:1(9Z)/19:0) => PG(19:0/16:1(9Z)); enzyme: Phosphatidylglycerophosphatase B; found in 1 microbe, among them Escherichia coli; source PathBank
PGP(18:1(11Z)/19:0) => PG(19:0/18:1(11Z)); enzyme: Phosphatidylglycerophosphatase B; found in 1 microbe, among them Escherichia coli; source PathBank
PGP(19:0/16:1(9Z)) => PG(16:1(9Z)/19:0); enzyme: Phosphatidylglycerophosphatase B; found in 1 microbe, among them Escherichia coli; source PathBank
PGP(19:0/18:1(11Z)) => PG(18:1(11Z)/19:0); enzyme: Phosphatidylglycerophosphatase B; found in 1 microbe, among them Escherichia coli; source PathBank
PGP(19:1(9Z)/16:1(9Z)) => PG(16:1(9Z)/19:1(9Z)); enzyme: Phosphatidylglycerophosphatase B; found in 1 microbe, among them Escherichia coli; source PathBank
PGP(14:0/19:0cycw7) => PG(14:0/19:0cycv8c); enzyme: Phosphatidylglycerophosphatase B; found in 1 microbe, among them Escherichia coli; source PathBank
PGP(15:0cycw5/16:1(9Z)) => PG(15:0cycw5/16:1(9Z)); enzyme: Phosphatidylglycerophosphatase B; found in 1 microbe, among them Escherichia coli; source PathBank
Water => PG(15:0cycw5/17:0cycw7); enzyme: Phosphatidylglycerophosphatase B; found in 1 microbe, among them Escherichia coli; source PathBank
PGP(15:0cycw5/18:1(9Z)) => PG(15:0cyclo/18:1(9Z)); enzyme: Phosphatidylglycerophosphatase B; found in 1 microbe, among them Escherichia coli; source PathBank
PGP(15:0cycw5/19:0cycw7) => PG(15:0cyclo/19:0cycv8c); enzyme: Phosphatidylglycerophosphatase B; found in 1 microbe, among them Escherichia coli; source PathBank
PGP(16:0/17:0cycw7c) => PG(16:0/17:0cycw7c); enzyme: Phosphatidylglycerophosphatase B; found in 1 microbe, among them Escherichia coli; source PathBank
PGP(19:0cycw7/17:0cycw7) => PG(19:0cycv8c/17:0cycw7c); enzyme: Phosphatidylglycerophosphatase B; found in 1 microbe, among them Escherichia coli; source PathBank
PGP(16:1(9Z)/15:0cycw5) => PG(16:1(9Z)/15:0cycw5); enzyme: Phosphatidylglycerophosphatase B; found in 1 microbe, among them Escherichia coli; source PathBank
PGP(17:0cycw7c/18:1(9Z)) => PG(17:0cycw7c/18:1(9Z)); enzyme: Phosphatidylglycerophosphatase B; found in 1 microbe, among them Escherichia coli; source PathBank
PGP(17:0cycw7/19:0cycw7) => PG(17:0cycw7c/19:0cycv8c); enzyme: Phosphatidylglycerophosphatase B; found in 1 microbe, among them Escherichia coli; source PathBank
Water => PG(18:1(9Z)/15:0cycw5); enzyme: Phosphatidylglycerophosphatase B; found in 1 microbe, among them Escherichia coli; source PathBank
PGP(16:1(9Z)/19:0cycw7) => PG(16:1(9Z)/19:0cycv8c); enzyme: Phosphatidylglycerophosphatase B; found in 1 microbe, among them Escherichia coli; source PathBank
PGP(18:1(9Z)/17:0cycw7c) => PG(18:1(9Z)/17:0cycw7c); enzyme: Phosphatidylglycerophosphatase B; found in 1 microbe, among them Escherichia coli; source PathBank
PGP(17:0cycw7/15:0cycw5) => PG(17:0cycw7c/15:0cyclo); enzyme: Phosphatidylglycerophosphatase B; found in 1 microbe, among them Escherichia coli; source PathBank
PGP(17:0cycw7c/16:0) => PG(17:0cycw7c/16:0); enzyme: Phosphatidylglycerophosphatase B; found in 1 microbe, among them Escherichia coli; source PathBank